Organism: Homo sapiens
EC: 2.7.11.1
Location: Nucleus; Cytoplasm
General function: Involved in protein kinase activity
Specific function: Plays a central role in the regulatory network for splicing, controlling the intranuclear distribution of splicing factors in interphase cells and the reorganization of nuclear speckles during mitosis. Hyperphosphorylates RS domain-containing proteins such as SFRS1 and SFRS2 on serine residues during metaphase but at lower levels during interphase. Locks onto SFRS1 to form a stable complex and processively phosphorylates the RS domain. Appears to mediate HBV core protein phosphorylation which is a prerequisite for pregenomic RNA encapsidation into viral capsids
Domains: Pkinase (PF00069)

Associated metabolites:
Magnesium; Adenosine triphosphate; ADP

Gene Ontology:
Function: protein serine/threonine kinase activity; protein kinase activity; adenyl ribonucleotide binding; binding; catalytic activity; transferase activity; transferase activity, transferring phosphorus-containing groups; kinase activity; nucleoside binding; purine nucleoside binding; adenyl nucleotide binding; atp binding
Process: cellular metabolic process; metabolic process; phosphorus metabolic process; phosphate metabolic process; phosphorylation; protein amino acid phosphorylation

References:
PMID 14574404, PMID 15489334, PMID 19608861, PMID 18669648, PMID 19690332, PMID 18691976, PMID 17081983, PMID 18187866, PMID 19413330, PMID 8208298, PMID 11509566, PMID 12134018, PMID 15034300, PMID 14555757, PMID 12565829, PMID 19553338, PMID 16209947

Protein: Serine/threonine-protein kinase SRPK1 (gene SRPK1, UniProt Q96SB4, HMDBP08813, locus 6p21.31); also called SFRS protein kinase 1, SR-protein-specific kinase 1, Serine/arginine-rich protein-specific kinase 1